HSV ICP34.5 to TBK1 signaling pathway
KEGG network element N00567, Homo sapiens
Type: Pathogen

Definition:
ICP34.5 -| (TBK1+IKBKE)

Steps:
Step 1: ICP34.5 (RL1) inhibits (TBK1+IKBKE).

Perturbants:
  K19437 (ICP34.5)  RL1; HSV1 neurovirulence factor ICP34.5

Genes:
  TBK1; TANK binding kinase 1 (GeneID 29110)
  IKBKE; inhibitor of nuclear factor kappa B kinase subunit epsilon (GeneID 9641)

Network maps:
  RLR signaling (nt06519)
  Herpes simplex virus 1 (HSV-1) (nt06168)

Pathways:
  Herpes simplex virus 1 infection (hsa05168)

Diseases:
  Herpes simplex virus infection (H00365)

References:
  Su C et al. Evasion of host antiviral innate immunity by HSV-1, an update. Virol J 13:38 (2016) doi:10.1186/s12985-016-0495-5
  Ma Y et al. Inhibition of TANK binding kinase 1 by herpes simplex virus 1 facilitates productive infection. J Virol 86:2188-96 (2012) doi:10.1128/JVI.05376-11
